noscapine biosynthesis

Organisms with evidence: Papaver somniferum
Source: PlantCyc 17.0

Steps:
1. dioxygen + (S)-reticuline => H+ + hydrogen peroxide + (S)-scoulerine (EC 1.21.3.3; RETICULINE-OXIDASE-RXN)
   enzyme: reticuline oxidase [Papaver somniferum], encoded by BBE1; evidence: PMID 8972604. Note: In Papaver somniferum (opium poppy) and related species, (S)-reticuline serves as a branch-point intermediate in the biosynthesis of numerous isoquinoline alkaloids. The berberine bridge enzyme (BBE) catalyzes the stereospecific conversion of the N-methyl moiety of (S)-reticuline into the berberine bridge carbon of (S)-scoulerine. The Papaver somniferum genome contains three copies of BBE genes. However, two of them contain frame shift mutations. The bbe1 gene appears to be the only one that is expressed in plants and cultured cells. The gene is expressed in roots and stems of mature plants and in seedlings within 3 d after germination. Rapid and transient BBE mRNA accumulation occurred after treatment with a fungal elicitor or with methyl jasmonate. Sequence analysis suggests that the enzyme binds an FAD cofactor at a histidine residue. The putative flavin-binding consensus sequence for a covalently flavinylated His is found near the N terminus.
   enzyme: berberine bridge enzyme [Eschscholzia californica], encoded by BBE; evidence: PMID 19570558, 1946465. Note: A berberine bridge enzyme has been purified from Eschscholzia californica, and the corresponding cDNA cloned. The enzyme is stereo-specific. Only (S)-reticuline, not (R)-reticuline, can be accepted as a substrate. The enzyme catalyzes the oxidation of stereospecific oxidation and carbon–carbon bond formation of (S)-reticuline to (S)-scoulerine. In addition the enzyme can further oxidize (S)-scoulerine to the deeply red protoberberine alkaloid dehydroscoulerine at a much lower rate of conversion,.
   enzyme: berberine bridge enzyme [Thalictrum flavum], encoded by BBE; evidence: PMID 15722473. Note: A cDNA clone was isolated from cell suspension cultures of Thalictrum flavum and recombinantly expressed and functionally characterized. The enzyme catalyzed the conversion of (S)-reticuline to S-scoulerine and a further oxidation to dehydroscoulerine.
   enzyme: (S)-reticuline:oxygen oxidoreductase [Berberis beaniana], gene not recorded (protein berberine bridge enzyme); inhibited by o-phenanthroline, diethyldithiocarbamate, berberine, jatrorrhizine, (S)-norreticuline, EDTA, (S)-scoulerine, (S)-coreximine; located in vacuole; evidence: PMID 12430014, 11722125, 1946465. Note: Immunocytological localization of berberine bridge enzyme (BBE) from different Berberis species, Papaver somniferum and E. californica indicates the enzyme is compartmented within distinct vesicles. The vesicles are most likely originated from ER and are finally fused with the central vacuole. Studies in opium poppy (Papaver somniferum) suggest that the enzyme is active only prior to its entry into the vacuole since the vacuolar pH is below the functional range for BBE. The cDNA of BBE was cloned from E. californica.
2. S-adenosyl-L-methionine + (S)-scoulerine => H+ + S-adenosyl-L-homocysteine + (S)-tetrahydrocolumbamine (EC 2.1.1.117; 2.1.1.117-RXN)
   enzyme: (S)-scoulerine 9-O-methyltransferase [Papaver somniferum], encoded by MT3, MT2; evidence: PMID 22535422. Note: cDNAs of three O-methyltransferases were isolated from Opium poppy and expressed in Escherichia coli. Fourteen benzylisoquinoline alkaloids were tested as potential substrates of the recombinant proteins in in vitro enzyme assays. Among the 14 substrate, SOMT1 reacted with (S)-scoulerine, (S)-tetrahydrocolumbamine, (S)-norreticuline and (S)-reticuline, with the highest activity toward (S)-scoulerine. SOMT2 and SOMT3 only reacted with (S)-scoulerine. SOMT1 had the highest catalytic efficiency towards (S)-scoulerine, whereas the catalytic efficiency of SOMT2 or SOMT3 was 50-fold lower than that of SOMT1. SOMT1 was also shown to sequentially methylate scoulerine to tetrahydrocolumbamine then to tetrahydropalmatine, whereas SOMT2 and SOMT3 only methylated scoulerine to tetrahydrocolumbamine. Knock-down mutants of the three methyltransferases were created by virus-induced gene silencing. Correlation of lower transcripts level with reduced noscapine contents was found in SOMT1 or SOMT2 mutants but not SOMT3, indicating the involvement of SOMT1 and SOMT2 in the noscapine pathway.
   enzyme: S-adenosyl-L-methionine: (S)-scoulerine-9-O-methyltransferase [Coptis japonica], encoded by SMT; inhibited by p-chloromercuribenzoate, berberine (uncompetitive), Ca2+, Mn2+, Cu2+, palmatine. Note: Coptis scoulerine-9-O-methyltransferase (SOMT) is sensitive to end product feedback inhibition. The enzyme is inhibited by berberine and palmatine, two alkaloids found in Coptis, whereas the effects were not reported on Berberis SOMT. The kinetic properties of SOMT from Coptis and Berberis are different which indicate that Coptis SOMT is more effective in the production of berberine. Coptis SOMT is probably a homotrimer or homotetramer. The native molecular mass is 120-140 kDa. The subunit is 41 kDa.
   enzyme: (S)-scoulerine 9-O-methyltransferase [Papaver somniferum], encoded by MT1; evidence: PMID 22653730, 22535422. Note: The MT1 gene from Papaver somniferum was expressed in yeast, and was shown to catalyze the conversion of (S)-scoulerine to S-tetrahydrocolumbamine at high efficiency. Thus the enzyme catalyzes the first committed step in noscapine biosynthesis. cDNAs of three O-methyltransferases were isolated from Opium poppy and expressed in Escherichia coli. Fourteen benzylisoquinoline alkaloids were tested as potential substrates of the recombinant proteins in in vitro enzyme assays. Among the 14 substrate, SOMT1 reacted with (S)-scoulerine, (S)-tetrahydrocolumbamine, (S)-norreticuline and (S)-reticuline, with the highest activity toward (S)-scoulerine. SOMT2 and SOMT3 only reacted with (S)-scoulerine. SOMT1 had the highest catalytic efficiency towards (S)-scoulerine, whereas the catalytic efficiency of SOMT2 or SOMT3 was 50-fold lower than that of SOMT1. SOMT1 was also shown to sequentially methylate scoulerine to tetrahydrocolumbamine then to tetrahydropalmatine, whereas SOMT2 and SOMT3 only methylated scoulerine to tetrahydrocolumbamine. Knock-down mutants of the three methyltransferases were created by virus-induced gene silencing. Correlation of lower transcripts level with reduced noscapine contents was found in SOMT1 or SOMT2 mutants but not SOMT3, indicating the involvement of SOMT1 and SOMT2 in the noscapine pathway.
   enzyme: (S)-scoulerine 9-O-methyltransferase [Eschscholzia californica], encoded by G3OMT; evidence: PMID 28922749, 19624470. Note: An analysis of the Eschscholzia californica genome identified 68 unique and uncharacterized sequences likely to encode O-methyltransferases. Quantitative real-time PCR identified those sequences whose expression correlated with high macarpine production. One of those sequences, named G3OMT, was identical to to a sequence already described in a previous study as encodijg an uncharacterized O-methyltransferase. The gene was cloned with a His6 tag and expressed in Escherichia coli, and the recombinant protein was purified. When incubated with (S)-reticuline, the recombinant enzyme showed dual O-methylation activity against the hydroxy groups at the 7 and 3' positions, and produced (S)-laudanine, (S)-laudanine and (S)-laudanosine. However, since these products are not produced by Eschscholzia californica, it is unlikely that (S)-reticuline is the physiological substrate of the enzyme. When incubated with (S)-scoulerine, the enzyme showed dual O-methylation activity against the hydroxy groups at the 9 and 2 positions, forming (S)-tetrahydrocolumbamine and (S)-tetrahydropalmatine, respectively. Further characterization showed that 9-O-methylation was preferred over 2-O-methylation for (S)-scoulerine. In addition, further metabolism of (S)-2-methylscoulerine was not demonstrated by downstream enzymes, and thus it was proposed that the physiological role of the enzyme is EC 2.1.1.117, (S)-scoulerine 9-O-methyltransferase. The enzyme did not require divalent cations for its activity, and was inhibited by Cu2+, Ni2+ and Zn2+.
   enzyme: S-adenosyl-L-methionine: (S)-scoulerine 9-O-methyltransferase [Berberis Wilsoniae], gene not recorded; inhibited by Cu2+, S-adenosyl-L-homocysteine
3. (S)-tetrahydrocolumbamine + dioxygen + a reduced [NADPH-hemoprotein reductase] => (S)-canadine + H2O + an oxidized [NADPH-hemoprotein reductase] (EC 1.14.19.68; 1.1.3.36-RXN)
   enzyme: canadine synthase [Coptis japonica], encoded by CYP719; inhibited by columbamine, (S)-scoulerine (competitive); evidence: PMID 12732624. Note: CYP719, a canadine synthase, belongs to a novel P450 family and is the first identified P450 that functions as a methylenedioxy bridge-forming enzyme. Methylenedioxy bridge formation, very difficult via organic chemistry, is commonly found in plant secondary metabolites.
   enzyme: canadine synthase [Papaver somniferum], encoded by CYP719A21; evidence: PMID 24316226, 22653730. Note: Differential transcriptom analysis of various Papaver somniferum chemotypes either high or low in noscapine and utilizing a known CYP719A1 homolog was used to identify a cDNA encoding for a (S)-canadine synthase (CYP719A21). The cDNA was expressed in yeast, partially purified and the heterologous enzyme characterized. It could be shown that CYP719A21 in vitro expressed a very high substrate specificity and only accepted S-tetrahydrocolumbamine, catalyzed the formation of its methylenedioxy bridge and yielded S-canadine in the process. The (S)-canadine synthase encoded by CYP719A21 was expressed in all organs investigated but highest in the stem which coincided with the accumulation of noscapine in those organs. The application of virus-induced gene silencing (VIGS) suppressed the transcript levels of CYP719A21 resulting in a severe decrease of noscapine in the opium poppy plant but did not affect the level of other major alkaloids. This technique had previously been used to identify the CYP719A21 and its potential involvement in the noscapine biosynthetic pathway.
   enzyme: (S)-canadine synthase [Argemone mexicana], encoded by CYP719A13; evidence: PMID 21094631. Note: Utilizing an EST dataset obtained from roots of Argemone mexicana and querying the dataset with CYP719A homologs, two cytochrome P450 enzymes (CYP719A13 and CYP719A14) were identified as potential enzymes involved in the biosynthesis of alkaloids in this plant. The cDNA of CYP719A13 was heterologously expressed in Spodoptera frugiperda Sf9 cells, partially purified and characterized with respect to its catalytic and physico-chemical properties. It could be demonstrated that CYP719A13 acts as a benzylisoquinoline synthase. In addition, the enzyme exhibited multiple enzyme activities towards the formation of the methylenedioxy bridges in (S)-cheilanthifoline, (S)-scoulerine and (S)-tetrahydrocolumbamine, yielding (S)-stylopine, (S)-nandinine and (S)-canadine, respectively. CYP719A13 was highly expressed in mature roots and slightly less in stems and leaves of Argemone mexicana. At least in that plant, CYP719A13 appears to be involved in the biosynthetic pathways of both sanguinarine and berberine.
4. S-adenosyl-L-methionine + (S)-canadine => (S)-cis-N-methylcanadine + S-adenosyl-L-homocysteine (EC 2.1.1.122; RXN-13806)
   enzyme: canadine N-methyltransferase [Papaver somniferum], encoded by TNMT; evidence: PMID 17389594. Note: The opium poppy TNMT gene is most abundantly expressed in roots. However the highest level of enzyme activity was detected in stem and leaf. Gene expression was not detected in control cell cultures but was rapidly induced within 2 h after elicitor treatment.
5. (S)-cis-N-methylcanadine + a reduced [NADPH-hemoprotein reductase] + dioxygen => (S)-1-hydroxy-cis-N-methylcanadine + an oxidized [NADPH-hemoprotein reductase] + H2O (EC 1.14.14.166; RXN-13807)
   no enzyme is linked to this step in the database
6. (S)-1-hydroxy-cis-N-methylcanadine + dioxygen + a reduced [NADPH-hemoprotein reductase] => (13S,14R)-1,13-dihydroxy-cis-N-methylcanadine + H2O + an oxidized [NADPH-hemoprotein reductase] (EC 1.14.14.163; RXN-19906)
   no enzyme is linked to this step in the database
7. acetyl-CoA + (13S,14R)-1,13-dihydroxy-cis-N-methylcanadine => (13S,14R)-13-O-acetyl-1-hydroxy-cis-N-methylcanadine + coenzyme A (EC 2.3.1.285; RXN-19905)
   no enzyme is linked to this step in the database
8. (13S,14R)-13-O-acetyl-1-hydroxy-cis-N-methylcanadine + dioxygen + a reduced [NADPH-hemoprotein reductase] => (13S,14R)-13-O-acetyl-1,8-dihydroxy-cis-N-methylcanadine + H2O + an oxidized [NADPH-hemoprotein reductase] (EC 1.14.14.167; RXN-13808)
   enzyme: secoberbine intermediate 3-hydroxylase [Papaver somniferum], encoded by CYP82X2; evidence: PMID 22653730. Note: Virus-induced silencing of CYP82X2 resulted in the accumulation of serveral 3-hydroxylated secoberbine intermediates.
9. (13S,14R)-13-O-acetyl-1,8-dihydroxy-cis-N-methylcanadine => 3-O-acetyl-4'-O-demethylpapaveroxine + H+ (RXN-13809; spontaneous)
10. S-adenosyl-L-methionine + 3-O-acetyl-4'-O-demethylpapaveroxine => 3-O-aceylpapaveroxine + S-adenosyl-L-homocysteine + H+ (EC 2.1.1.352; RXN-13810)
   enzyme: papaveroxine intermediate 4'-O-methyltransferase [Papaver somniferum], encoded by MT2; evidence: PMID 22535422. Note: cDNAs of three O-methyltransferases were isolated from Opium poppy and expressed in Escherichia coli. Fourteen benzylisoquinoline alkaloids were tested as potential substrates of the recombinant proteins in in vitro enzyme assays. Among the 14 substrate, SOMT1 reacted with (S)-scoulerine, (S)-tetrahydrocolumbamine, (S)-norreticuline and (S)-reticuline, with the highest activity toward (S)-scoulerine. SOMT2 and SOMT3 only reacted with (S)-scoulerine. SOMT1 had the highest catalytic efficiency towards (S)-scoulerine, whereas the catalytic efficiency of SOMT2 or SOMT3 was 50-fold lower than that of SOMT1. SOMT1 was also shown to sequentially methylate scoulerine to tetrahydrocolumbamine then to tetrahydropalmatine, whereas SOMT2 and SOMT3 only methylated scoulerine to tetrahydrocolumbamine. Knock-down mutants of the three methyltransferases were created by virus-induced gene silencing. Correlation of lower transcripts level with reduced noscapine contents was found in SOMT1 or SOMT2 mutants but not SOMT3, indicating the involvement of SOMT1 and SOMT2 in the noscapine pathway.
11. 3-O-aceylpapaveroxine + H2O => narcotine hemiacetal + acetate + H+ (EC 3.1.1.105; RXN-13811; spontaneous)
   enzyme: papaveroxine carboxylesterase [Papaver somniferum], encoded by CXE1; evidence: PMID 22653730. Note: The CXE1 gene of Papaver somniferum encodes a carboxylesterase. Silencing of the gene resulted in accumulation of papaveroxine.
12. narcotine hemiacetal + NAD+ => noscapine + NADH + H+ (EC 1.1.1.415; RXN-13812)
   enzyme: noscapine synthase [Papaver somniferum], encoded by NOS; evidence: PMID 24708518, 22653730. Note: The NOS gene, which is present in the noscapine biosynthetic cluster of Papaver somniferum, encodes a short-chain dehydrogenase/reductase (SDR). The gene possesses typical extended SDR features including a conserved cofactor-binding motif, a catalytic site near the C-terminus, and a highly divergent approximately 100-residue C-terminal domain. Silencing of the gene resulted in accumulation of narcotinehemiacetal, indicating that it is involved in the final step of the noscapine pathway. The gene was independently isolated by a study that used an integrated transcript and metabolite profiling strategy - the transcript of this gene was the only dehydrogenase/reductase transcript missing from noscapine-free chemotypes. The full-length cDNA was cloned with an N-terminal His-tag and expressed in Escherichia coli, and the recombinant protein was purified to homogeneity. The purified enzyme accepted both NAD+ and NADP+ as cofactors for the conversion of narcotinehemiacetal to noscapine. However, the enzyme preferred NAD+, with kcat/Km value of 16,240 M^-1sec^-1 vs. 1380 M^-1sec^-1 for NADP+. NOS transcripts were most abundant in stems and least abundant in roots, with intermediate levels in flower buds and leaves. NOS-silenced plants were constructed, and found to have a significantly reduced noscapine content.

Genes (14): BBE1, BBE, MT3, MT2, SMT, MT1, G3OMT, CYP719, CYP719A21, CYP719A13, TNMT, CYP82X2, CXE1, NOS

Identifier: PWY-7138
Pathway class: Alkaloid Biosynthesis
References: PMID 22653730, 19149691, 22535422, 24708518

Summary:
Noscapine is an isoquinoline alkaloid found in the opium poppy (Papaver somniferum). It has been used as a cough suppressant and was found to have antitumor activity due to its tubulin-binding and apoptosis-inducing effects in tumor cells [PMID 19149691]. Unlike many other clinically used alkaloids from the morphinan subclass of isoquinoline alkaloids, for example codeine, noscapine is not pain-killing and is also not addictive. The biosynthesis of noscapine is only partially established. A partial biosynthetic pathway has been proposed after the isolation and characterization of a complex ten-gene cluster spanning a 220 kb chromosome region [PMID 22653730]. Six of the genes were shown to be involved in the noscapine biosynthesis pathway by a virus-induced silencing (VIGS) approach. These genes were expressed in noscapine producing lines but absent in non-noscapine producing lines. The methyltransferase that catalyzes the first committed step in noscapine biosynthesis has been characterized in detail [PMID 22535422], as was the hydrogenase that catalyzes the ultimate step [PMID 24708518].
